# Biopolymer transport protein exbB (exbB, b3006, UniProt P0ABU7)

Organism: Escherichia coli K-12 MG1655
Location: Cell inner membrane; Multi-pass membrane protein
General function: Involved in protein transporter activity
Specific function: Involved in the tonB-dependent energy-dependent transport of various receptor-bound substrates. Protects exbD from proteolytic degradation and functionally stabilizes tonB

## Pathways
Biosynthesis of siderophore group nonribosomal peptides (PW000760); adenosylcobalamin salvage from cobinamide (PW001884); Biosynthesis of siderophore group nonribosomal peptides (ec01053)

## Gene Ontology
Component: cell part; membrane
Function: protein transporter activity; substrate-specific transporter activity; transporter activity
Process: establishment of localization; transport

## References
PMID 9278503, PMID 15919996, PMID 2670903, PMID 16738553, PMID 8449962